# Norovirus RNA-directed RNA polymerase
KEGG ortholog K25323
Symbol: NS7
EC: 2.7.7.48

Pathways:
* Viral replication (map03240)

Functional classification:
* KEGG Orthology (KO) > Brite Hierarchies > Viral protein families > Viral proteins
* Enzymes > 2. Transferases > 2.7  Transferring phosphorus-containing groups > 2.7.7  Nucleotidyltransferases > 2.7.7.48  RNA-directed RNA polymerase
* Viral proteins > +ssRNA viruses > Norovirus

Cross-references:
* GO: 0003968

References:
* Deval J et al. Structure(s), function(s), and inhibition of the RNA-dependent RNA polymerase of noroviruses. Virus Res 234:21-33 (2017) doi:10.1016/j.virusres.2016.12.018
